Phosphatidylethanolamine biosynthesis in Mycobacterium bovis (strain ATCC BAA-935 / AF2122/97)

Class: Phospholipid metabolism

Sub-pathway: phosphatidylethanolamine from CDP-diacylglycerol
Step 2 of 2: Phosphatidylserine decarboxylase proenzyme, gene psd (BQ2027_MB0445C), UniProt P67548, EC 4.1.1.65
  a 1,2-diacyl-sn-glycero-3-phospho-L-serine + H(+) = a 1,2-diacyl-sn-glycero-3-phosphoethanolamine + CO2 [RHEA:20828]
  Cofactors: pyruvate
  Location: Cell membrane; Peripheral membrane protein
  Function: Catalyzes the formation of phosphatidylethanolamine (PtdEtn) from phosphatidylserine (PtdSer).
  Evidence for the pathway: by sequence model
